Pathway figure: Microbial regulation of secondary metabolites synthesis through plant hormone
Paper: Microbial elicitors to metabolic reprogramming: an integrative model of plant-microbe interactions. Dulali Bala Hembram, et al. Front Microbiol. 2026 Apr 28;17(NA). PMC13161664, F2
Text mining of the figure suggests these Homo sapiens genes: ERF, MYB, MYC, IMPACT

Caption: Microbial regulation of secondary metabolites synthesis through plant hormone. Microbes secrete phytohormones promoting plant growth and development and trigger biosynthesis of terpenoids via key enzymatic pathways (direct impact). Beneficial microorganisms stimulate phytohormone production in plants, activating transcription factors and enzymes that drive secondary metabolite biosynthesis and these phytohormones in conjunction with nitic oxide and hydrogen peroxide interactively modulate biosynthesis of secondary metabolites in plants (indirect impact)
